Pathway: selenocysteinyl-tRNA(Sec) biosynthesis
Organism: Photobacterium profundum (strain SS9)

Class: Aminoacyl-tRNA biosynthesis

Sub-pathway: L-seryl-tRNA(Sec) from L-serine and tRNA(Sec)
Step 1 of 1: Serine--tRNA ligase, gene serS (PBPRA1165), UniProt Q6LT00, EC 6.1.1.11
  tRNA(Ser) + L-serine + ATP = L-seryl-tRNA(Ser) + AMP + diphosphate + H(+) [RHEA:12292]
  tRNA(Sec) + L-serine + ATP = L-seryl-tRNA(Sec) + AMP + diphosphate + H(+) [RHEA:42580]
  Location: Cytoplasm
  Evidence for the pathway: by sequence model
